Ortholog: mRNA interferase RelE/StbE
KEGG ortholog K06218
Symbol: relE, stbE

[Functional classification]
- KEGG Orthology (KO) > Brite Hierarchies > Protein families: signaling and cellular processes > Prokaryotic defense system
- Prokaryotic defense system > Toxin-antitoxin system (TA system) > Type II TA system > RelE/StbE-RelB/StbD

[Genes in model organisms]
- Escherichia coli K-12 MG1655: relE
- Mycobacterium tuberculosis H37Rv: relE, relG

[Cross-references]
- COG: COG2026

[References]
- Gotfredsen M and Gerdes K. The Escherichia coli relBE genes belong to a new toxin-antitoxin gene family. Mol Microbiol 29:1065-76 (1998) PMID:9767574
